MNXR157140: Exchange of ThrArgtyr

Reaction: Threonyl-Arginyl-Tyrosine [side 1] = Threonyl-Arginyl-Tyrosine [side 2]
Mass and charge balanced. Transport between compartments.
Compounds:
- Threonyl-Arginyl-Tyrosine (MNXM744907; biggM:thrargtyr), C19H31N6O6, charge 1, SMILES C[C@@H](O)[C@@H](N)C(=O)N[C@@H](CCCNC(N)=[NH2+])C(=O)N[C@H](CC1=CC=C(O)C=C1)C(=O)O

The same reaction in each source database:
- BiGG EX_thrargtyr_e (Exchange of ThrArgtyr): Threonyl-Arginyl-Tyrosine [model boundary] = Threonyl-Arginyl-Tyrosine [extracellular]
